A glycan

[Properties]
  Mass: 414.4
  Composition: (LAraf)3

This glycan is (LAraf)3.
KEGG glycan G09201

[Cross-references]
  CCSD
  GlyTouCan: G96864EE
  JCGGDB: JCGG-STR014556
